# Indole-3-acetaldoxime N-oxide + Glutathione <=> S-[(E)-N-Hydroxy(indol-3-yl)acetimidoyl]-L-glutathione + H2O
KEGG reaction R11736

Equation:
Indole-3-acetaldoxime N-oxide + Glutathione <=> S-[(E)-N-Hydroxy(indol-3-yl)acetimidoyl]-L-glutathione + H2O

Compounds:
- H2O (C00001, H2O)
- Glutathione (C00051, C10H17N3O6S)
- Indole-3-acetaldoxime N-oxide (C17204, C10H10N2O2)
- S-[(E)-N-Hydroxy(indol-3-yl)acetimidoyl]-L-glutathione (C21620, C20H25N5O7S)

Substrate-product pairs:
- Indole-3-acetaldoxime N-oxide / S-[(E)-N-Hydroxy(indol-3-yl)acetimidoyl]-L-glutathione (RC02367)

Enzymes:
- aromatic aldoxime N-monooxygenase (EC 1.14.14.45)

Comment:
- spontaneous
- the second step of two-step reaction (see R11734, R11735+R11736)

Cross-references:
- RHEA: 52191
